A compound

[Properties]
- Formula: C5H12NO3PS2
- Exact mass: 228.9996
- Mol weight: 229.26

[Classification]
- Pesticides > Pesticides > Insecticides > Organophosphorus insecticides

The compound described above: Dimethoate
KEGG compound C14326

[Cross-references]
- CAS: 60-51-5
- PubChem: 17395326
- NIKKAJI: J1.926G
